MNXR153404: DsbD reductase

Reaction: trdox (MNXM729079) + Fused thiol:disulfide interchange protein (reduced) (MNXM8620) = Thioredoxin (MNXM741334) + Fused thiol:disulfide interchange protein (oxidized) (MNXM97001)
Not balanced or not checked.
Compounds:
- trdox (MNXM729079; seedM:cpd11420), C10H13N4O4S2*4, charge 1, SMILES [*][NH2+][C@H]1CSSC[C@@H](C([*])=O)NC(=O)[C@H]([*])NC(=O)[C@H]([*])NC1=O
- Fused thiol:disulfide interchange protein (reduced) (MNXM8620; biggM:dsbdrd), H4*, charge 0, SMILES [H][*]([H])([H])[H]
- Thioredoxin (MNXM741334; keggC:C00342), C10H14N4O4S2*4, charge 0, SMILES [*]N[C@@H](CS)C(=O)N[C@@H]([*])C(=O)N[C@@H]([*])C(=O)N[C@@H](CS)C([*])=O
- Fused thiol:disulfide interchange protein (oxidized) (MNXM97001; biggM:dsbdox), H4*, charge 0, SMILES [H][*]([H])([H])[H]

The same reaction in each source database:
- ModelSEED rxn08369 (DsbD reductase; DSBDR): trdrd + fused thiol:disulfide interchange protein (oxidized) = 2 H+ + trdox + fused thiol:disulfide interchange protein (reduced)
